A compound

## Properties
  Formula: C16H14O5
  Exact mass: 286.0841
  Mol weight: 286.28

## Classification
  Phytochemical compounds > Phenylpropanoids > Coumarins > Furanocoumarins

This compound is Oxypeucedanin.
KEGG compound C09282

## Cross-references
  CAS: 737-52-0 26091-73-6
  PubChem: 11473
  ChEBI: 69830
  KNApSAcK: C00002490 C00031473
  J-GLOBAL: J16.934J
